Type: protein
Organism: Homo sapiens

Curated causal relations that act on it:
1. Ub:E2 (complex: E2 conjugating enzyme, Ubiquitin) up-regulates the activity of [this protein] by ubiquitination.
  Evidence (PMID 34199813; Homo sapiens): The ubiquitination process is mediated sequentially by three classes of enzymes consisting of a Ub-activating enzyme E1, a Ub-conjugating enzyme E2, and a Ub ligase E3. Ub is first activated by E1 in an adenosine 5′-triphosphate (ATP)-dependent manner t

Regulated entity: UBE4A
Identifier: Q14139
Protein name: Ubiquitin conjugation factor E4 A